RPH3AL (rabphilin 3A-like (without C2 domains))
Signalling relations curated in SPIKE. Organism: Homo sapiens.

Interacts with: ZYX (IP) [PMID 16713569]